Trafficking of myristoylated proteins to the cilium

Organism: Homo sapiens
Source: Reactome R-HSA-5624138; GO: cilium assembly (GO:0060271)

A number of myristoylated proteins have been shown to traffic to the cilium in a myristoyl- and UNC119B:ARL3:RP2-dependent fashion. These include the ciliary proteins Nephrocystin 3 (NPHP3) and Cystin 1 (CYS1) (Wright et al, 2011; reviewed in Schwarz et al, 2012). Myristoyl-binding by the ARL3 effector UNC119B is required in an unknown fashion for the transport of the myristoylated cargo to the cilium. At the cilium, a GTPase cycle involving the ARF-like small GTPase ARL3 and its GAP protein RP2 promote the release of the myristoylated proteins into the ciliary membrane and the recycling and ciliary exit of UNC119B (Wright et al, 2011; reviewed in Schwarz et al, 2012). ARL3 plays additional roles in the cilium coordinating the association of IFT A and IFT B complexes with the kinesin motors (Li et al, 2010; reviewed in Li et al, 2012).
PMID: 22085962, 20530210, 22884633, 22389062

Part of: Cargo trafficking to the periciliary membrane

Steps in order:

1. UNC119B binds myristoylated proteins
Equation: UNC119B + MyrG2-NPHP3, MyrG2-CYS1 → UNC119B:MyrG2-NPHP3, MyrG2-CYS1
Location: cytosol
UNC119B is an ARL3 effector that binds directly to the myristoyl moieties at glycine 2 of NPHP3 and CYS1 (Wright et al, 2011). Myristoylation is required for the ciliary localization of these proteins (Wright et al, 2011; Tao et al, 2006), and both mutation of the glycine 2 myristoylation target in NPHP3 and siRNA knockdown of UNC119B dramatically reduce the ciliary localization of NPHP3 and CYS1 (Tao et al, 2006; Wright et al, 2011; reviewed in Schwarz et al, 2012).
Where:
  MyrG2-NPHP3, MyrG2-CYS1 = any of MyrG2-NPHP3, MyrG2-CYS1
  MyrG2-NPHP3: with N-myristoylglycine at 2
  MyrG2-CYS1: with N-myristoylglycine at 2
  UNC119B:MyrG2-NPHP3, MyrG2-CYS1 = complex of UNC119B, MyrG2-NPHP3, MyrG2-CYS1
PMID: 22085962, 22884633, 19850956
Next: step 2

2. UNC119B stimulates translocation of myristoylated ciliary cargo to the primary cilium
Equation: UNC119B:MyrG2-NPHP3, MyrG2-CYS1 [cytosol] → UNC119B:myristoylated ciliary cargo [cilium]
UNC119B promotes the translocation of myristoylated NPHP3 from the ER membrane to the cilium by an unknown mechanism. Ciliary localization depends both on myristoylation and UNC119B, as mutation of the glycine 2 acceptor site or siRNA knockdown of UNC119B drastically reduces the amount of NPHP3 or CYS1 in the cilium (Wright et al, 2011).
Where:
  UNC119B:myristoylated ciliary cargo = complex of myristoylated ciliary proteins, UNC119B
  myristoylated ciliary proteins = any of MyrG2-NPHP3, MyrG2-CYS1
PMID: 22085962
Next: step 3

3. ARL3:GTP binds the UNC119B complex
Equation: UNC119B:myristoylated ciliary cargo + ARL3:GTP → ARL3:GTP:UNC119B:myristoylated ciliary cargo
Location: cilium
ARL3 is an ARF-like small GTPase that is localized to the cilium in both the GDP- and the GTP-bound form (Zhou et al, 2006; Wright et al, 2011). ARL3 binds UNC119B in a GTP-dependent fashion and is required for the ciliary localization of NPHP3 and CYS1. Upon GTPase activation, ARL3 promotes the transfer of the myristoylated cargo into the ciliary membrane (Wright et al, 2011).
Where:
  ARL3:GTP = complex of ARL3, GTP
  ARL3:GTP:UNC119B:myristoylated ciliary cargo = complex of UNC119B:myristoylated ciliary cargo, ARL3:GTP
PMID: 22085962, 16525022
Next: step 4

4. Myristoylated NPHP3 translocates into the ciliary membrane
Equation: ARL3:GTP:UNC119B:myristoylated ciliary cargo → myristoylated ciliary proteins + ARL3:GTP:UNC119B
Location: cilium
Binding of ARL3 to UNC119B induces a conformational change that obstructs UNC119B cargo-binding and promotes the release of the myristoylated cargo into the ciliary membrane (Wright et al, 2011; Ismail et al, 2012).
Where:
  ARL3:GTP:UNC119B = complex of UNC119B, ARL3:GTP
PMID: 22085962, 22960633
Next: step 5

5. RP2 binds ARL3:GTP:UNC119B
Equation: RP2 + ARL3:GTP:UNC119B → RP2:ARL3:GTP:UNC119B
Location: cilium
RP2 is an ARL3 GAP that is localized to the cilium and plays a role in trafficking proteins from the Golgi to the ciliary membrane (Veltel et al, 2008a; Hurd et al, 2011; Evans et al, 2010; Wright et al, 2011). RP2 forms a ternary complex with UNC119B and ARL3, activating the ARL3 GTPase activity and promoting the release of UNC119B (Veltel et al, 2008b; Wright et al, 2011; Kuhnel et al, 2006; reviewed in Schwarz et al, 2012; Li et al, 2012)
Where:
  RP2:ARL3:GTP:UNC119B = complex of RP2, ARL3:GTP:UNC119B
PMID: 21285245, 22085962, 18588884, 16472755, 20106869, 22884633, 18376416, 22389062
Next: step 6

6. RP2 activates the GTPase activity of ARL3
Equation: RP2:ARL3:GTP:UNC119B → RP2:ARL3:GTP:UNC119B(active)
Location: cilium
Catalysed by: RP2, GTPase activator activity
RP2 is an ARL3 GAP that is localized to the cilium and plays a role in trafficking proteins from the Golgi to the ciliary membrane (Veltel et al, 2008a; Hurd et al, 2011; Evans et al, 2010; Wright et al, 2011). RP2 forms a ternary complex with UNC119B and ARL3, activating the ARL3 GTPase activity and promoting the release of UNC119B (Veltel et al, 2008b; Wright et al, 2011; Kuhnel et al, 2006; reviewed in Schwarz et al, 2012; Li et al, 2012)
Where:
  RP2:ARL3:GTP:UNC119B(active) = complex of RP2, ARL3:GTP:UNC119B
PMID: 21285245, 22085962, 18588884, 16472755, 20106869, 22884633, 18376416, 22389062
Next: step 7

7. ARL3 hydrolyzes GTP
Equation: RP2:ARL3:GTP:UNC119B(active) → RP2:ARL3:GDP:UNC119B
Location: cilium
Catalysed by: RP2:ARL3:GTP:UNC119B(active), GTPase activity (EC 3.6.5.-)
RP2 is an ARL3 GAP that is localized to the cilium and plays a role in trafficking proteins from the Golgi to the ciliary membrane (Veltel et al, 2008a; Hurd et al, 2011; Evans et al, 2010; Wright et al, 2011). RP2 forms a ternary complex with UNC119B and ARL3, activating the ARL3 GTPase activity and promoting the release of UNC119B (Veltel et al, 2008b; Wright et al, 2011; Kuhnel et al, 2006; reviewed in Schwarz et al, 2012; Li et al, 2012)
Where:
  RP2:ARL3:GDP:UNC119B = complex of ARL3:GDP, UNC119B, RP2
  ARL3:GDP = complex of ARL3, GDP
PMID: 21285245, 22085962, 18588884, 16472755, 20106869, 22884633, 18376416, 22389062
Next: step 8

8. RP2:ARL3:GDP:UNC119B dissociates
Equation: RP2:ARL3:GDP:UNC119B → ARL3:GDP + UNC119B + RP2
Location: cilium
ARL3 hydrolysis of GTP promotes the release of UNC119B, dissociating the complex (Wright et al, 2011; reviewed in Schwarz et al, 2012).
PMID: 22085962, 22884633

Genes (5): ARL3, CYS1, NPHP3, RP2, UNC119B